MNXR202545: reaction in the MetaNetX namespace

Reaction: reduced [NADPH--hemoprotein reductase] (MNXM1090405) + 2-hexyl-5-pentylresorcinol (MNXM1379565) + O2 (MNXM735438) = oxidized [NADPH--hemoprotein reductase] (MNXM1090406) + 2-hexyl-5-(5-hydroxypentyl)resorcinol (MNXM1379566) + H2O (WATER)
Not balanced or not checked.
Compounds:
- reduced [NADPH--hemoprotein reductase] (MNXM1090405; rheaG:11964)
- 2-hexyl-5-pentylresorcinol (MNXM1379565; chebi:195466), C17H28O2, charge 0, SMILES CCCCCCC1=C(O)C=C(CCCCC)C=C1O
- O2 (MNXM735438; chebi:15379), O2, charge 0, SMILES O=O
- oxidized [NADPH--hemoprotein reductase] (MNXM1090406; rheaG:11965)
- 2-hexyl-5-(5-hydroxypentyl)resorcinol (MNXM1379566; chebi:195467), C17H28O3, charge 0, SMILES CCCCCCC1=C(O)C=C(CCCCCO)C=C1O
- H2O (WATER; mnx:WATER), H2O, charge 0, SMILES [H]O[H]

The same reaction in each source database:
- Rhea 76895: 2-hexyl-5-pentylresorcinol + reduced [NADPH--hemoprotein reductase] + O2 = 2-hexyl-5-(5-hydroxypentyl)resorcinol + oxidized [NADPH--hemoprotein reductase] + H2O + H(+)
